Ozone (part 7 of 32)
Mus musculus, Comparative Toxicogenomics Database, MeSH D010126

- [Air Pollutants results in increased abundance of [Ozone co-treated with Soot]] which results in decreased expression of CLSTN1 mRNA (PMID 34911549)
- [Air Pollutants results in increased abundance of [Ozone co-treated with Soot]] which results in decreased expression of CLSTN2 mRNA (PMID 34911549)
- [Air Pollutants results in increased abundance of Ozone] which results in decreased expression of CLSTN2 mRNA (PMID 27106289)
- [Air Pollutants results in increased abundance of [Ozone co-treated with Soot]] which results in increased expression of CLU mRNA (PMID 34911549)
- [Air Pollutants results in increased abundance of Ozone] which results in increased expression of CLU mRNA (PMID 34911549)
- [Air Pollutants results in increased abundance of [Ozone co-treated with Soot]] which results in increased expression of CLXN mRNA (PMID 34911549)
- [Air Pollutants results in increased abundance of [Ozone co-treated with Soot]] which results in decreased expression of CMAH mRNA (PMID 34911549)
- [Air Pollutants results in increased abundance of [Ozone co-treated with Soot]] which results in increased expression of CMBL mRNA (PMID 34911549)
- [Air Pollutants results in increased abundance of [Ozone co-treated with Soot]] which results in increased expression of CMC2 mRNA (PMID 34911549)
- [Air Pollutants results in increased abundance of [Ozone co-treated with Soot]] which results in decreased expression of CMKLR1 mRNA (PMID 34911549)
- [Air Pollutants results in increased abundance of [Ozone co-treated with Soot]] which results in increased expression of CMPK1 mRNA (PMID 34911549)
- [Air Pollutants results in increased abundance of Ozone] which results in increased expression of CMPK1 mRNA (PMID 34911549)
- [Air Pollutants results in increased abundance of [Ozone co-treated with Soot]] which results in decreased expression of CMPK2 mRNA (PMID 34911549)
- [Air Pollutants results in increased abundance of Ozone] which results in decreased expression of CMPK2 mRNA (PMID 34911549)
- [Air Pollutants results in increased abundance of Ozone] which results in decreased expression of CNGA1 mRNA (PMID 27106289)
- [Air Pollutants results in increased abundance of [Ozone co-treated with Soot]] which results in increased expression of CNGA2 mRNA (PMID 34911549)
- [Air Pollutants results in increased abundance of Ozone] which results in increased expression of CNGA2 mRNA (PMID 34911549)
- [Air Pollutants results in increased abundance of Ozone] which results in decreased expression of CNKSR3 mRNA (PMID 27106289)
- [Air Pollutants results in increased abundance of Ozone] which results in decreased expression of CNN1 mRNA (PMID 34911549)
- [Air Pollutants results in increased abundance of Ozone] which results in increased expression of CNNM2 mRNA (PMID 34911549)
- [Air Pollutants results in increased abundance of [Ozone co-treated with Soot]] which results in decreased expression of CNR2 mRNA (PMID 34911549)
- [Air Pollutants results in increased abundance of Ozone] which results in decreased expression of CNRIP1 mRNA (PMID 34911549)
- [Air Pollutants results in increased abundance of [Ozone co-treated with Soot]] which results in increased expression of CNTD1 mRNA (PMID 34911549)
- [Air Pollutants results in increased abundance of Ozone] which results in increased expression of CNTD1 mRNA (PMID 34911549)
- [Air Pollutants results in increased abundance of [Ozone co-treated with Soot]] which results in decreased expression of CNTFR mRNA (PMID 34911549)
- [Air Pollutants results in increased abundance of Ozone] which results in decreased expression of CNTFR mRNA (PMID 34911549)
- [Air Pollutants results in increased abundance of [Ozone co-treated with Soot]] which results in increased expression of CNTROB mRNA (PMID 34911549)
- [Air Pollutants results in increased abundance of Ozone] which results in increased expression of CNTROB mRNA (PMID 34911549)
- [Air Pollutants results in increased abundance of [Ozone co-treated with Soot]] which results in increased expression of COA3 mRNA (PMID 34911549)
- [Air Pollutants results in increased abundance of [Ozone co-treated with Soot]] which results in increased expression of COL12A1 mRNA (PMID 34911549)
- [Air Pollutants results in increased abundance of Ozone] which results in increased expression of COL12A1 mRNA (PMID 27106289, 34911549)
- [Air Pollutants results in increased abundance of [Ozone co-treated with Soot]] which results in decreased expression of COL14A1 mRNA (PMID 34911549)
- [Air Pollutants results in increased abundance of Ozone] which results in increased expression of COL15A1 mRNA (PMID 27106289)
- [Air Pollutants results in increased abundance of Ozone] which results in increased expression of COL16A1 mRNA (PMID 27106289)
- [Air Pollutants results in increased abundance of Ozone] which results in decreased expression of COL17A1 mRNA (PMID 27106289)
- [Air Pollutants results in increased abundance of [Ozone co-treated with Soot]] which results in increased expression of COL1A1 mRNA (PMID 34911549)
- [Air Pollutants results in increased abundance of Ozone] which results in increased expression of COL1A1 mRNA (PMID 27106289, 34911549)
- [Air Pollutants results in increased abundance of [Ozone co-treated with Soot]] which results in increased expression of COL1A2 mRNA (PMID 34911549)
- [Air Pollutants results in increased abundance of Ozone] which results in increased expression of COL1A2 mRNA (PMID 34911549)
- [Air Pollutants results in increased abundance of [Ozone co-treated with Soot]] which results in decreased expression of COL23A1 mRNA (PMID 34911549)
- [Air Pollutants results in increased abundance of [Ozone co-treated with Soot]] which affects the expression of COL3A1 mRNA (PMID 34911549)
- [Air Pollutants results in increased abundance of Ozone] which results in increased expression of COL3A1 mRNA (PMID 34911549)
- [Air Pollutants results in increased abundance of Ozone] which results in increased expression of COL4A1 mRNA (PMID 34911549)
- [Air Pollutants results in increased abundance of [Ozone co-treated with Soot]] which results in increased expression of COL5A1 mRNA (PMID 34911549)
- [Air Pollutants results in increased abundance of Ozone] which results in increased expression of COL5A1 mRNA (PMID 34911549)
- [Air Pollutants results in increased abundance of [Ozone co-treated with Soot]] which results in increased expression of COL5A2 mRNA (PMID 34911549)
- [Air Pollutants results in increased abundance of Ozone] which results in increased expression of COL5A2 mRNA (PMID 34911549)
- [Air Pollutants results in increased abundance of [Ozone co-treated with Soot]] which results in increased expression of COL5A3 mRNA (PMID 34911549)
- [Air Pollutants results in increased abundance of [Ozone co-treated with Soot]] which results in decreased expression of COL8A2 mRNA (PMID 34911549)
- [Air Pollutants results in increased abundance of Ozone] which results in decreased expression of COLEC10 mRNA (PMID 27106289)
- [Air Pollutants results in increased abundance of [Ozone co-treated with Soot]] which results in decreased expression of COLEC12 mRNA (PMID 34911549)
- [Air Pollutants results in increased abundance of Ozone] which results in increased expression of COLGALT1 mRNA (PMID 34911549)
- [Air Pollutants results in increased abundance of [Ozone co-treated with Soot]] which results in decreased expression of COLGALT2 mRNA (PMID 34911549)
- [Air Pollutants results in increased abundance of [Ozone co-treated with Soot]] which results in decreased expression of COLQ mRNA (PMID 34911549)
- [Air Pollutants results in increased abundance of Ozone] which results in decreased expression of COLQ mRNA (PMID 34911549)
- [Air Pollutants results in increased abundance of [Ozone co-treated with Soot]] which results in increased expression of COMMD1 mRNA (PMID 34911549)
- [Air Pollutants results in increased abundance of [Ozone co-treated with Soot]] which results in increased expression of COPRS mRNA (PMID 34911549)
- [Air Pollutants results in increased abundance of [Ozone co-treated with Soot]] which results in increased expression of COPS5 mRNA (PMID 34911549)
- [Air Pollutants results in increased abundance of [Ozone co-treated with Soot]] which results in increased expression of COQ3 mRNA (PMID 34911549)
- [Air Pollutants results in increased abundance of [Ozone co-treated with Soot]] which results in increased expression of COQ7 mRNA (PMID 34911549)
- [Air Pollutants results in increased abundance of Ozone] which results in increased expression of COQ7 mRNA (PMID 34911549)
- [Air Pollutants results in increased abundance of [Ozone co-treated with Soot]] which results in decreased expression of CORO1A mRNA (PMID 34911549)
- [Air Pollutants results in increased abundance of Ozone] which results in decreased expression of CORO1A mRNA (PMID 34911549)
- [Air Pollutants results in increased abundance of Ozone] which results in increased expression of CORO2A mRNA (PMID 34911549)
- [Air Pollutants results in increased abundance of [Ozone co-treated with Soot]] which results in increased expression of COTL1 mRNA (PMID 34911549)
- [Air Pollutants results in increased abundance of [Ozone co-treated with Soot]] which results in decreased expression of COX4I2 mRNA (PMID 34911549)
- [Air Pollutants results in increased abundance of Ozone] which results in decreased expression of COX4I2 mRNA (PMID 34911549)
- [Air Pollutants results in increased abundance of [Ozone co-treated with Soot]] which results in increased expression of COX5A mRNA (PMID 34911549)
- [Air Pollutants results in increased abundance of [Ozone co-treated with Soot]] which results in increased expression of COX5B mRNA (PMID 34911549)
- [Air Pollutants results in increased abundance of [Ozone co-treated with Soot]] which results in increased expression of COX6B2 mRNA (PMID 34911549)
- [Air Pollutants results in increased abundance of [Ozone co-treated with Soot]] which results in decreased expression of COX8B mRNA (PMID 34911549)
- [Air Pollutants results in increased abundance of [Ozone co-treated with Soot]] which results in increased expression of CP mRNA (PMID 34911549)
- [Air Pollutants results in increased abundance of Ozone] which results in increased expression of CP mRNA (PMID 34911549)
- [Air Pollutants results in increased abundance of [Ozone co-treated with Soot]] which results in decreased expression of CPA3 mRNA (PMID 34911549)
- [Air Pollutants results in increased abundance of Ozone] which results in decreased expression of CPE mRNA (PMID 34911549)
- CPE affects the susceptibility to Ozone (PMID 23434795)
- [CPE affects the susceptibility to Ozone] which affects the expression of CSF3 protein (PMID 23434795)
- [CPE affects the susceptibility to Ozone] which affects the expression of CXCL1 protein (PMID 23434795)
- [CPE affects the susceptibility to Ozone] which affects the expression of IL13 mRNA (PMID 23434795)
- [CPE affects the susceptibility to Ozone] which affects the expression of IL17A mRNA (PMID 23434795)
- [CPE affects the susceptibility to Ozone] which affects the expression of IL5 mRNA (PMID 23434795)
- [CPE affects the susceptibility to Ozone] which affects the expression of IL6 protein (PMID 23434795)
- [CPE affects the susceptibility to Ozone] which affects the expression of TNF protein (PMID 23434795)
- CPE gene mutant form promotes the reaction [Ozone results in increased expression of CXCL1 protein] (PMID 16002559)
- CPE gene mutant form promotes the reaction [Ozone results in increased expression of CXCL2 protein] (PMID 16002559)
- CPE gene mutant form promotes the reaction [Ozone results in increased expression of IL6 protein] (PMID 16002559)
- CPE gene mutant form results in increased susceptibility to Ozone (PMID 16002559)
- TNFRSF1B affects the reaction [CPE affects the susceptibility to Ozone] (PMID 23434795)
- TNFRSF1B affects the reaction [[CPE affects the susceptibility to Ozone] which affects the expression of IL5 mRNA] (PMID 23434795)
- [TNFRSF1B co-treated with CPE] promotes the reaction [[Air Pollutants results in increased abundance of Ozone] which results in increased expression of IL23A mRNA] (PMID 24823369)
- [Air Pollutants results in increased abundance of Ozone] which results in increased expression of CPEB3 mRNA (PMID 34911549)
- [Air Pollutants results in increased abundance of [Ozone co-treated with Soot]] which results in decreased expression of CPED1 mRNA (PMID 34911549)
- [Air Pollutants results in increased abundance of [Ozone co-treated with Soot]] which results in decreased expression of CPM mRNA (PMID 34911549)
- [Air Pollutants results in increased abundance of Ozone] which results in increased expression of CPNE2 mRNA (PMID 34911549)
- [Air Pollutants results in increased abundance of Ozone] which results in decreased expression of CPNE4 mRNA (PMID 27106289)
- [Air Pollutants results in increased abundance of [Ozone co-treated with Soot]] which results in increased expression of CPT2 mRNA (PMID 34911549)
- [Air Pollutants results in increased abundance of [Ozone co-treated with Soot]] which results in increased expression of CPXM1 mRNA (PMID 34911549)
- [Air Pollutants results in increased abundance of [Ozone co-treated with Soot]] which results in increased expression of CPXM2 mRNA (PMID 34911549)
- CR1L protein affects the reaction [Ozone results in increased expression of CXCL1 protein] (PMID 14701711)
- CR1L protein affects the reaction [Ozone results in increased expression of CXCL2 protein] (PMID 14701711)
- CR1L protein affects the reaction [Ozone results in increased expression of IL1B protein] (PMID 14701711)
- CR1L protein affects the reaction [Ozone results in increased expression of TNF protein] (PMID 14701711)
- [Air Pollutants results in increased abundance of [Ozone co-treated with Soot]] which results in decreased expression of CR2 mRNA (PMID 34911549)
- [Air Pollutants results in increased abundance of Ozone] which results in decreased expression of CR2 mRNA (PMID 34911549)
- TTPA protein affects the reaction [Ozone results in decreased expression of CR2 mRNA] (PMID 19555225)
- [Air Pollutants results in increased abundance of [Ozone co-treated with Soot]] which results in increased expression of CRACDL mRNA (PMID 34911549)
- [Air Pollutants results in increased abundance of [Ozone co-treated with Soot]] which results in decreased expression of CRACR2B mRNA (PMID 34911549)
- [Air Pollutants results in increased abundance of Ozone] which results in decreased expression of CRACR2B mRNA (PMID 34911549)
- [Air Pollutants results in increased abundance of [Ozone co-treated with Soot]] which results in increased expression of CRADD mRNA (PMID 34911549)
- [Air Pollutants results in increased abundance of Ozone] which results in increased expression of CRADD mRNA (PMID 34911549)
- [Air Pollutants results in increased abundance of [Ozone co-treated with Soot]] which results in increased expression of CRB3 mRNA (PMID 34911549)
- [Air Pollutants results in increased abundance of Ozone] which results in increased expression of CREBBP mRNA (PMID 27106289)
- [Air Pollutants results in increased abundance of [Ozone co-treated with Soot]] which results in decreased expression of CREBL2 mRNA (PMID 34911549)
- [Air Pollutants results in increased abundance of [Ozone co-treated with Soot]] which results in decreased expression of CREBRF mRNA (PMID 34911549)
- [Air Pollutants results in increased abundance of [Ozone co-treated with Soot]] which results in increased expression of CREG2 mRNA (PMID 34911549)
- [Air Pollutants results in increased abundance of Ozone] which results in increased expression of CREG2 mRNA (PMID 34911549)
- [Air Pollutants results in increased abundance of [Ozone co-treated with Soot]] which results in decreased expression of CREM mRNA (PMID 34911549)
- [Air Pollutants results in increased abundance of Ozone] which results in decreased expression of CREM mRNA (PMID 34911549)
- [Air Pollutants results in increased abundance of [Ozone co-treated with Soot]] which results in decreased expression of CRIM1 mRNA (PMID 34911549)
- [Air Pollutants results in increased abundance of Ozone] which results in decreased expression of CRIM1 mRNA (PMID 34911549)
- [Air Pollutants results in increased abundance of Ozone] which results in decreased expression of CRIP1 mRNA (PMID 34911549)
- [Air Pollutants results in increased abundance of [Ozone co-treated with Soot]] which results in decreased expression of CRISPLD2 mRNA (PMID 34911549)
- [Air Pollutants results in increased abundance of Ozone] which results in decreased expression of CRISPLD2 mRNA (PMID 34911549)
- [Air Pollutants results in increased abundance of [Ozone co-treated with Soot]] which results in increased expression of CRLF1 mRNA (PMID 34911549)
- [Air Pollutants results in increased abundance of Ozone] which results in increased expression of CRLF1 mRNA (PMID 34911549)
- [Air Pollutants results in increased abundance of [Ozone co-treated with Soot]] which results in decreased expression of CRLF3 mRNA (PMID 34911549)
- [Air Pollutants results in increased abundance of Ozone] which results in decreased expression of CRLS1 mRNA (PMID 27106289)
- [Air Pollutants results in increased abundance of [Ozone co-treated with Soot]] which results in increased expression of CROCC2 mRNA (PMID 34911549)
- [Air Pollutants results in increased abundance of Ozone] which results in increased expression of CROCC2 mRNA (PMID 34911549)
- [Air Pollutants results in increased abundance of [Ozone co-treated with Soot]] which results in increased expression of CRY1 mRNA (PMID 34911549)
- [Air Pollutants results in increased abundance of Ozone] which results in increased expression of CRY1 mRNA (PMID 34911549)
- [Air Pollutants results in increased abundance of Ozone] which results in decreased expression of CRYGC mRNA (PMID 27106289)
- [Air Pollutants results in increased abundance of [Ozone co-treated with Soot]] which results in decreased expression of CRYM mRNA (PMID 34911549)
- [Air Pollutants results in increased abundance of Ozone] which results in decreased expression of CRYM mRNA (PMID 34911549)
- [Air Pollutants results in increased abundance of [Ozone co-treated with Soot]] which results in increased expression of CRYZL2 mRNA (PMID 34911549)
- [Air Pollutants results in increased abundance of Ozone] which results in decreased expression of CSDC2 mRNA (PMID 34911549)
- [Air Pollutants results in increased abundance of [Ozone co-treated with Soot]] which results in increased expression of CSE1L mRNA (PMID 34911549)
- [Air Pollutants results in increased abundance of Ozone] which results in increased expression of CSE1L mRNA (PMID 34911549)
- Ozone inhibits the reaction [[[Industrial Waste results in increased abundance of Water Pollutants] which co-treated with naphthenic acid] results in decreased expression of CSF1 mRNA] (PMID 21940034)
- [Air Pollutants results in increased abundance of [Ozone co-treated with Soot]] which results in decreased expression of CSF1R mRNA (PMID 34911549)
- 3-(4-hydroxyphenyl)-4,5-dihydro-5-isoxazoleacetic acid methyl ester inhibits the reaction [Ozone results in increased expression of CSF2 protein] (PMID 26752192)
- Ozone results in increased expression of and results in increased secretion of CSF2 protein (PMID 26752192)
- [Air Pollutants results in increased abundance of [Ozone co-treated with Soot]] which results in increased expression of CSF2RA mRNA (PMID 34911549)
- [Air Pollutants results in increased abundance of Ozone] which results in increased expression of CSF2RA mRNA (PMID 34911549)
- [Air Pollutants results in increased abundance of [Ozone co-treated with Soot]] which results in increased expression of CSF2RB mRNA (PMID 34911549)
- [Air Pollutants results in increased abundance of Ozone] which results in increased expression of CSF2RB mRNA (PMID 34911549)
- [Air Pollutants results in increased abundance of Ozone] which results in increased expression of CSF2RB2 mRNA (PMID 34911549)
- [[Air Pollutants results in increased abundance of Ozone] which co-treated with Ovalbumin] results in increased expression of CSF3 mRNA (PMID 24188200)
- [Air Pollutants results in increased abundance of Ozone] which results in increased expression of CSF3 mRNA (PMID 24381131)
- [Air Pollutants results in increased abundance of Ozone] which results in increased expression of CSF3 protein (PMID 24823369)
- IL17A protein promotes the reaction [[Air Pollutants results in increased abundance of Ozone] which results in increased expression of CSF3 protein] (PMID 24823369)
- IL6 promotes the reaction [[Air Pollutants results in increased abundance of Ozone] which results in increased expression of CSF3 mRNA] (PMID 24381131)
- [LEP gene mutant form results in increased susceptibility to Ozone] which results in increased expression of CSF3 protein (PMID 27472835)
- TNFRSF1B promotes the reaction [[Air Pollutants results in increased abundance of Ozone] which results in increased expression of CSF3 protein] (PMID 24823369)
- [Air Pollutants results in increased abundance of [Ozone co-treated with Soot]] which results in decreased expression of CSF3R mRNA (PMID 34911549)
- [Air Pollutants results in increased abundance of [Ozone co-treated with Soot]] which results in decreased expression of CSGALNACT1 mRNA (PMID 34911549)
- [Air Pollutants results in increased abundance of [Ozone co-treated with Soot]] which results in decreased expression of CSK mRNA (PMID 34911549)
- [Air Pollutants results in increased abundance of [Ozone co-treated with Soot]] which results in increased expression of CSNK2A2 mRNA (PMID 34911549)
- [Air Pollutants results in increased abundance of [Ozone co-treated with Soot]] which results in decreased expression of CSPG4B mRNA (PMID 34911549)
- [Air Pollutants results in increased abundance of [Ozone co-treated with Soot]] which results in decreased expression of CSRNP1 mRNA (PMID 34911549)
- [Air Pollutants results in increased abundance of Ozone] which results in decreased expression of CSRNP1 mRNA (PMID 34911549)
- [Air Pollutants results in increased abundance of [Ozone co-treated with Soot]] which results in decreased expression of CSRP1 mRNA (PMID 34911549)
- [Air Pollutants results in increased abundance of Ozone] which results in decreased expression of CSRP3 mRNA (PMID 34911549)
- [Air Pollutants results in increased abundance of [Ozone co-treated with Soot]] which results in decreased expression of CST7 mRNA (PMID 34911549)
- [Air Pollutants results in increased abundance of [Ozone co-treated with Soot]] which results in decreased expression of CST8 mRNA (PMID 34911549)
- [Air Pollutants results in increased abundance of Ozone] which results in decreased expression of CST8 mRNA (PMID 34911549)
- [Air Pollutants results in increased abundance of [Ozone co-treated with Soot]] which results in increased expression of CSTB mRNA (PMID 34911549)
- [Air Pollutants results in increased abundance of Ozone] which results in increased expression of CSTB mRNA (PMID 34911549)
- [Air Pollutants results in increased abundance of [Ozone co-treated with Soot]] which results in decreased expression of CSTDC2 mRNA (PMID 34911549)
- [Air Pollutants results in increased abundance of Ozone] which results in increased expression of CTBS mRNA (PMID 27106289)
- [Air Pollutants results in increased abundance of Ozone] which results in decreased expression of CTH mRNA (PMID 25010831)
- [Air Pollutants results in increased abundance of Ozone] which results in decreased expression of CTH protein (PMID 25010831)
- sodium bisulfide inhibits the reaction [[Air Pollutants results in increased abundance of Ozone] which results in decreased expression of CTH mRNA] (PMID 25010831)
- sodium bisulfide inhibits the reaction [[Air Pollutants results in increased abundance of Ozone] which results in decreased expression of CTH protein] (PMID 25010831)
- [Air Pollutants results in increased abundance of [Ozone co-treated with Soot]] which results in decreased expression of CTLA2A mRNA (PMID 34911549)
- [Air Pollutants results in increased abundance of [Ozone co-treated with Soot]] which results in decreased expression of CTLA2B mRNA (PMID 34911549)
- [Air Pollutants results in increased abundance of Ozone] which results in decreased expression of CTLA2B mRNA (PMID 34911549)
- [Air Pollutants results in increased abundance of Ozone] which results in decreased expression of CTNNA2 mRNA (PMID 27106289)
- Ozone promotes the reaction [[LEF1 protein binds to CTNNAL1 protein] which results in increased expression of CTNNAL1 mRNA] (PMID 22359570, 22359570)
- Ozone promotes the reaction [[TFAP2A protein binds to CTNNAL1 protein] which results in increased expression of CTNNAL1 mRNA] (PMID 22359570, 22359570)
- [Air Pollutants results in increased abundance of [Ozone co-treated with Soot]] which results in increased expression of CTPS1 mRNA (PMID 34911549)
- [Air Pollutants results in increased abundance of Ozone] which results in increased expression of CTPS1 mRNA (PMID 34911549)
- TTPA protein affects the reaction [Ozone results in increased expression of CTPS1 mRNA] (PMID 19555225)
- [Air Pollutants results in increased abundance of Ozone] which results in increased expression of CTSC mRNA (PMID 34911549)
- [Air Pollutants results in increased abundance of [Ozone co-treated with Soot]] which results in increased expression of CTSD mRNA (PMID 34911549)
- [Air Pollutants results in increased abundance of Ozone] which results in increased expression of CTSD mRNA (PMID 34911549)
- [Air Pollutants results in increased abundance of [Ozone co-treated with Soot]] which results in increased expression of CTSE mRNA (PMID 34911549)
- [Air Pollutants results in increased abundance of Ozone] which results in increased expression of CTSE mRNA (PMID 34911549)
- IL10 gene mutant form promotes the reaction [Ozone results in increased expression of CTSE mRNA] (PMID 20826374)
- [Air Pollutants results in increased abundance of [Ozone co-treated with Soot]] which results in decreased expression of CTSF mRNA (PMID 34911549)
- [Air Pollutants results in increased abundance of [Ozone co-treated with Soot]] which results in increased expression of CTSH mRNA (PMID 34911549)
- [Air Pollutants results in increased abundance of [Ozone co-treated with Soot]] which results in increased expression of CTSK mRNA (PMID 34911549)
- [Air Pollutants results in increased abundance of Ozone] which results in increased expression of CTSK mRNA (PMID 34911549)
- [NOTCH3 gene mutant form affects the susceptibility to Ozone] which results in increased expression of CTSK mRNA (PMID 25658374)
- TTPA protein affects the reaction [Ozone results in increased expression of CTSK mRNA] (PMID 19555225)
- [Air Pollutants results in increased abundance of [Ozone co-treated with Soot]] which affects the expression of CTSS mRNA (PMID 34911549)
- [Air Pollutants results in increased abundance of Ozone] which results in increased expression of CTSS mRNA (PMID 34911549)
- [Air Pollutants results in increased abundance of [Ozone co-treated with Soot]] which results in increased expression of CTSZ mRNA (PMID 34911549)
- [Air Pollutants results in increased abundance of [Ozone co-treated with Soot]] which results in decreased expression of CTTNBP2 mRNA (PMID 34911549)
- [Air Pollutants results in increased abundance of Ozone] which results in decreased expression of CTTNBP2 mRNA (PMID 27106289, 34911549)
- [Air Pollutants results in increased abundance of Ozone] which results in increased expression of CUL4B mRNA (PMID 34911549)
- [Air Pollutants results in increased abundance of Ozone] which results in decreased expression of CUL9 mRNA (PMID 27106289, 34911549)
- [Air Pollutants results in increased abundance of [Ozone co-treated with Soot]] which results in increased expression of CUTAL mRNA (PMID 34911549)
- [Air Pollutants results in increased abundance of Ozone] which results in increased expression of CUTAL mRNA (PMID 34911549)
- [Air Pollutants results in increased abundance of Ozone] which results in increased expression of CWH43 mRNA (PMID 27106289)
- [Air Pollutants results in increased abundance of [Ozone co-treated with Soot]] which results in decreased expression of CX3CR1 mRNA (PMID 34911549)
- [Air Pollutants results in increased abundance of Ozone] which results in decreased expression of CX3CR1 mRNA (PMID 34911549)
- [Air Pollutants results in increased abundance of [Ozone co-treated with Soot]] which results in increased expression of CXADR mRNA (PMID 34911549)
- [Air Pollutants results in increased abundance of Ozone] which results in increased expression of CXADR mRNA (PMID 34911549)
- 3-(4-hydroxyphenyl)-4,5-dihydro-5-isoxazoleacetic acid methyl ester inhibits the reaction [Ozone results in increased expression of and results in increased secretion of CXCL1 protein] (PMID 26752192)
- 3-(4-hydroxyphenyl)-4,5-dihydro-5-isoxazoleacetic acid methyl ester inhibits the reaction [Ozone results in increased expression of CXCL1 mRNA] (PMID 26752192)
- 3-(4-t-butylphenyl)-N-(2,3-dihydrobenzo(b)(1,4)dioxin-6-yl)acrylamide inhibits the reaction [Ozone results in increased expression of CXCL1 mRNA] (PMID 35928613)
- A 967079 inhibits the reaction [Ozone results in increased expression of CXCL1 mRNA] (PMID 35928613)
- [Acetaminophen co-treated with Ozone] results in increased expression of CXCL1 mRNA (PMID 20123758)
- [Air Pollutants results in increased abundance of [Ozone co-treated with Soot]] which results in increased expression of CXCL1 mRNA (PMID 34911549)
- [Air Pollutants results in increased abundance of Ozone] which affects the expression of CXCL1 protein (PMID 22066571)
- [[Air Pollutants results in increased abundance of Ozone] which co-treated with Ovalbumin] results in increased expression of CXCL1 mRNA (PMID 24188200)
